# Zinc transporter zupT (zupT, BWG_2752, UniProt C4ZQV8)

Organism: Escherichia coli K-12 MG1655
Location: Cell membrane; Multi-pass membrane protein (Potential)
General function: Involved in metal ion transmembrane transporter activity
Specific function: Mediates zinc uptake. May also transport other divalent cations

## Metabolites
Zinc

## Gene Ontology
Component: cell part; membrane
Function: cation transmembrane transporter activity; ion transmembrane transporter activity; metal ion transmembrane transporter activity; substrate-specific transmembrane transporter activity; transmembrane transporter activity; transporter activity
Process: cation transport; establishment of localization; ion transport; metal ion transport; transmembrane transport; transport

## References
PMID 19376874